1,6-anhydro-N-acetylmuramate degradation in Rhodopseudomonas palustris (strain HaA2)

Class: Amino-sugar metabolism

Member: Anhydro-N-acetylmuramic acid kinase, gene anmK (RPB_2997), UniProt Q2IVR1, EC 2.7.1.170
  1,6-anhydro-N-acetyl-beta-muramate + ATP + H2O = N-acetyl-D-muramate 6-phosphate + ADP + H(+) [RHEA:24952]
  Evidence for the pathway: by sequence model
